MNXR174006: S-adenosyl-L-methionine:[cytochrome c]-arginine Nomega-methyltransferase

Reaction: S-adenosyl-L-homocysteine (MNXM1102167) + Cytochrome-c-N-O-methyl-arginines (MNXM507435) = S-adenosyl-L-methionine (MNXM1363767) + [cytochrome c]-L-arginine (MNXM7233)
Mass and charge balanced.
Compounds:
- S-adenosyl-L-homocysteine (MNXM1102167; chebi:57856), C14H20N6O5S, charge 0, SMILES NC1=NC=NC2=C1N=CN2[C@@H]1O[C@H](CSCC[C@H]([NH3+])C(=O)[O-])[C@@H](O)[C@H]1O
- Cytochrome-c-N-O-methyl-arginines (MNXM507435; seedM:cpd26776), C7H16N4O*2, charge 2, SMILES [*][NH2+][C@@H](CCCNC(=[NH2+])NC)C([*])=O
- S-adenosyl-L-methionine (MNXM1363767; chebi:59789), C15H23N6O5S, charge 1, SMILES C[S+](CC[C@H]([NH3+])C(=O)[O-])C[C@H]1O[C@@H](N2C=NC3=C2N=CN=C3N)[C@H](O)[C@@H]1O
- [cytochrome c]-L-arginine (MNXM7233; metacycM:Cytochrome-c-arginines), C6H13N4O*2, charge 1, SMILES [*]N[C@@H](CCCNC(N)=[NH2+])C([*])=O
EC numbers: 2.1.1.124 (Transferred entry: 2.1.1.319, 2.1.1.320, 2.1.1.321 and 2.1.1.322)

The same reaction in each source database:
- ModelSEED rxn17407 (S-adenosyl-L-methionine:[cytochrome c]-arginine Nomega-methyltransferase; 2.1.1.124-RXN.c; S-adenosyl-L-methionine:[cytochrome c]-arginine omega-N-methyltransferase; [cytochrome c]-arginine N-methyltransferase): S-Adenosyl-L-methionine + Cytochrome-c-arginines = S-Adenosyl-homocysteine + H+ + Cytochrome-c-N-O-methyl-arginines
